Module: Propanoyl-CoA metabolism, propanoyl-CoA => succinyl-CoA
KEGG module M00741
Class: Pathway modules > Carbohydrate metabolism > Other carbohydrate metabolism

Reaction steps:
1) Propanoyl-CoA => (S)-Methylmalonyl-CoA. ATP + Propanoyl-CoA + HCO3- <=> ADP + Orthophosphate + (S)-Methylmalonyl-CoA (R01859, EC 6.4.1.3); catalysed by acetyl-CoA/propionyl-CoA carboxylase (K01964), propionyl-CoA carboxylase alpha subunit (PCCA, pccA, K01965), propionyl-CoA carboxylase beta subunit (PCCB, pccB, K01966), acetyl-CoA/propionyl-CoA/long-chain acyl-CoA carboxylase, biotin carboxylase, biotin carboxyl carrier protein (bccA, pccA, K11263), acetyl-CoA/propionyl-CoA carboxylase (K15036), biotin carboxyl carrier protein (K15037), acetyl-CoA/propionyl-CoA carboxylase carboxyl transferase subunit (accD6, K18472), acetyl-CoA/propionyl-CoA carboxylase carboxyl transferase subunit (pccB, K19312), acetyl-CoA/propionyl-CoA carboxylase, PccX subunit (pccX, K22568), propionyl-CoA/long-chain acyl-CoA carboxylase carboxyl transferase subunit (accD5, K27094), acyl-CoA carboxylase epsilon subunit (accE5, accE, K27095). Genes: human PCCA, PCCB.
2) (S)-Methylmalonyl-CoA => (R)-Methylmalonyl-CoA. (R)-Methylmalonyl-CoA <=> (S)-Methylmalonyl-CoA (R02765, EC 5.1.99.1); catalysed by methylmalonyl-CoA/ethylmalonyl-CoA epimerase (MCEE, epi, K05606). Genes: human MCEE.
3) (R)-Methylmalonyl-CoA => Succinyl-CoA. (R)-Methylmalonyl-CoA <=> Succinyl-CoA (R00833, EC 5.4.99.2); catalysed by methylmalonyl-CoA mutase (MUT, K01847), methylmalonyl-CoA mutase, N-terminal domain (mcmA1, K01848), methylmalonyl-CoA mutase, C-terminal domain (mcmA2, K01849). Genes: human MMUT; E. coli scpA.

Required orthologs, block by block:
1) [complex of propionyl-CoA carboxylase alpha subunit (PCCA, pccA, K01965) + propionyl-CoA carboxylase beta subunit (PCCB, pccB, K01966)] or [complex of acetyl-CoA/propionyl-CoA/long-chain acyl-CoA carboxylase, biotin carboxylase, biotin carboxyl carrier protein (bccA, pccA, K11263) + [acetyl-CoA/propionyl-CoA carboxylase carboxyl transferase subunit (accD6, K18472) or [complex of propionyl-CoA/long-chain acyl-CoA carboxylase carboxyl transferase subunit (accD5, K27094) + acyl-CoA carboxylase epsilon subunit (accE5, accE, K27095)] or [complex of acetyl-CoA/propionyl-CoA carboxylase carboxyl transferase subunit (pccB, K19312) + acetyl-CoA/propionyl-CoA carboxylase, PccX subunit (pccX, K22568)]]] or [complex of acetyl-CoA/propionyl-CoA carboxylase (K01964) + acetyl-CoA/propionyl-CoA carboxylase (K15036) + biotin carboxyl carrier protein (K15037)]
2) methylmalonyl-CoA/ethylmalonyl-CoA epimerase (MCEE, epi, K05606)
3) methylmalonyl-CoA mutase (MUT, K01847) or [complex of methylmalonyl-CoA mutase, N-terminal domain (mcmA1, K01848) + methylmalonyl-CoA mutase, C-terminal domain (mcmA2, K01849)]

Logical definition:
(K01965+K01966,K11263+(K18472,K27094+K27095,K19312+K22568),K01964+K15036+K15037) K05606 (K01847,K01848+K01849)

Pathways:
  Valine, leucine and isoleucine degradation (map00280)
  Glyoxylate and dicarboxylate metabolism (map00630)
  Propanoate metabolism (map00640)
  Metabolic pathways (map01100)
  Carbon metabolism (map01200)
